A human disease entry

## Genes
ARCN1 (archain 1 coat protein complex I subunit delta)

## Networks
Lysosome biogenesis (nt06550)

Name of this disease: Short stature-micrognathia syndrome
KEGG disease H03039
Category: Congenital malformation

Short stature-micrognathia syndrome (SSMG), also known as ARCN1-related syndrome, presents with a wide clinical spectrum ranging from a severe embryonic lethal syndrome to a mild syndrome with intrauterine growth restriction, micrognathia, and short stature without intellectual disability. ARCN1 encodes the coatomer subunit delta of COPI.

## Classification
Human diseases in ICD-11 classification > 20 Developmental anomalies > Multiple developmental anomalies or syndromes > LD2F  Syndromes with multiple structural anomalies, without predominant body system involvement
Pathway-based classification of diseases > Cellular process > nt06550  Lysosome biogenesis

## Cross-references
ICD-11: LD2F.1Y
OMIM: 617164

## References
Izumi K et al. ARCN1 Mutations Cause a Recognizable Craniofacial Syndrome Due to COPI-Mediated Transport Defects. Am J Hum Genet 99:451-9 (2016) doi:10.1016/j.ajhg.2016.06.011
Ritter AL et al. Expanding the phenotypic spectrum of ARCN1-related syndrome. Genet Med 24:1227-1237 (2022) doi:10.1016/j.gim.2022.02.005
